Oleic Acid
Bos taurus, Comparative Toxicogenomics Database, MeSH D019301

Oleic Acid results in increased expression of mRNA:
- CPT1A (PMID 18565938)

Interactions in context:
- [ALB protein binds to Oleic Acid] which results in decreased expression of HMOX1 mRNA (PMID 16837928)
- [ALB protein binds to Oleic Acid] which results in increased chemical synthesis of Reactive Oxygen Species (PMID 16837928)
- [ALB protein binds to Oleic Acid] which results in increased expression of CXCL8 mRNA (PMID 16837928)
- [ALB protein binds to Oleic Acid] which results in increased expression of IL6 mRNA (PMID 16837928)
- [ALB protein binds to Oleic Acid] which results in increased expression of IL6 protein (PMID 16837928)
- Carbonyl Cyanide m-Chlorophenyl Hydrazone inhibits the reaction [[ALB protein binds to Oleic Acid] which results in increased chemical synthesis of Reactive Oxygen Species] (PMID 16837928)
- Carbonyl Cyanide m-Chlorophenyl Hydrazone inhibits the reaction [[ALB protein binds to Oleic Acid] which results in increased expression of IL6 protein] (PMID 16837928)
- N,N'-bis(salicylideneamino)ethane-manganese(II) inhibits the reaction [[ALB protein binds to Oleic Acid] which results in increased chemical synthesis of Reactive Oxygen Species] (PMID 16837928)
- N,N'-bis(salicylideneamino)ethane-manganese(II) inhibits the reaction [[ALB protein binds to Oleic Acid] which results in increased expression of IL6 protein] (PMID 16837928)
- Oleic Acid inhibits the reaction [ALB protein results in increased expression of SOD2 mRNA] (PMID 16837928)
- Oleic Acid promotes the reaction [ALB protein results in decreased expression of HMOX1 mRNA] (PMID 16837928)
- Oleic Acid promotes the reaction [ALB protein results in increased expression of IL6 protein] (PMID 16837928)
- Rotenone inhibits the reaction [[ALB protein binds to Oleic Acid] which results in increased chemical synthesis of Reactive Oxygen Species] (PMID 16837928)
- Rotenone inhibits the reaction [[ALB protein binds to Oleic Acid] which results in increased expression of IL6 protein] (PMID 16837928)
